# TLR5 (toll like receptor 5)

Organism: Homo sapiens
Source: CollecTRI2
Regulator class: other regulator or complex
Content: signed links from curated resources and from text mining of abstracts (ExTRI2); counts in brackets are statements of an increase or a decrease

Activated targets (1):
- IL6 (interleukin 6): SIGNOR (2 up, 0 down); PMID 24709011
